MNXR134892: 9-methyl-trans-dec-2-enoyl-ACP:NADP+ oxidoreductase (A-specific)

Reaction: NADP(+) + 9-methyl-decanoyl-ACP = NADPH + 9-methyl-trans-dec-2-enoyl-ACP
Not balanced or not checked.
EC numbers: 1.3.1.0

The same reaction in each source database:
- ModelSEED rxn05395 (9-methyl-trans-dec-2-enoyl-ACP:NADP+ oxidoreductase (A-specific)): NADPH + H+ + 9-methyl-trans-dec-2-enoyl-ACP = NADP + 9-methyl-decanoyl-ACP
